PD168393
organism not stated, Comparative Toxicogenomics Database, MeSH C509204

PD168393 results in decreased activity of protein:
- EGFR (PMID 21967610)

Interactions in context:
- PD168393 promotes the reaction [TGFA protein results in increased expression of CCL2 mRNA] (PMID 21967610)
- PD168393 promotes the reaction [TGFA protein results in increased expression of CXCL10 mRNA] (PMID 21967610)
- PD168393 inhibits the reaction [[TGFA protein co-treated with acteoside] results in increased expression of CXCL8 mRNA] (PMID 21967610)
- PD168393 inhibits the reaction [[TGFA protein co-treated with polydatin] results in increased expression of CXCL8 mRNA] (PMID 21967610)
- PD168393 inhibits the reaction [[TGFA protein co-treated with polydatin] results in increased secretion of CXCL8 protein] (PMID 21967610)
- PD168393 inhibits the reaction [[TGFA protein co-treated with Quercetin] results in increased expression of CXCL8 mRNA] (PMID 21967610)
- PD168393 inhibits the reaction [[TGFA protein co-treated with Resveratrol] results in increased expression of CXCL8 mRNA] (PMID 21967610)
- PD168393 inhibits the reaction [[TGFA protein co-treated with Resveratrol] results in increased secretion of CXCL8 protein] (PMID 21967610)
- PD168393 inhibits the reaction [TGFA protein results in increased expression of CXCL8 mRNA] (PMID 21967610)
- PD168393 inhibits the reaction [TGFA protein results in increased secretion of CXCL8 protein] (PMID 21967610)
- PD168393 inhibits the reaction [[Resveratrol co-treated with TNF protein] results in increased phosphorylation of EGFR protein] (PMID 23527233)
- [PD168393 results in decreased activity of EGFR protein] which results in decreased susceptibility to TGFA protein (PMID 21967610)
- PD168393 inhibits the reaction [[Resveratrol co-treated with TNF protein] results in increased phosphorylation of MAPK1 protein] (PMID 23527233)
- PD168393 inhibits the reaction [[Resveratrol co-treated with TNF protein] results in increased phosphorylation of MAPK3 protein] (PMID 23527233)
